EC 3.1.11.3: exodeoxyribonuclease (lambda-induced)

Other names: lambda exonuclease
Class: Hydrolases (EC 3.-.-.-) > Acting on ester bonds (EC 3.1.-.-) > Exodeoxyribonucleases producing 5'-phosphomonoesters (EC 3.1.11.-)
Reaction catalysed:
- Exonucleolytic cleavage in the 5'- to 3'-direction to yield nucleoside 5'-phosphates
Comments:
- Preference for double-stranded DNA.
- Does not attack single-strand breaks.
- Similar enzymes: T4, T5 and T7 exonucleases, mammalian DNase IV.
- Formerly EC 3.1.4.28.
Cofactors recorded on its proteins: Mg(2+) (4), K(+) (1), Mn(2+) (1), Ca(2+) (1)

Swiss-Prot proteins (6 in 6 organisms):
- Enterobacteria phage T3 (Bacteriophage T3): 6 (P20321)
- Escherichia phage P2 (Bacteriophage P2): old (P13520)
- Escherichia phage T5 (Enterobacteria phage T5): D15 (P06229)
- Escherichia phage T7 (Bacteriophage T7): 6 (P00638)
- Escherichia phage lambda (Bacteriophage lambda): exo (P03697)
- Thermus scotoductus (strain ATCC 700910 / SA-01): old (E8PLM2)
